metF
Escherichia coli K-12 MG1655, RegulonDB 14.5

Location: 4132616-4133506, forward strand
Promoter sequences: the transcription start is the capital letter

Genes in order:
1. metF (b3941): 5,10-methylenetetrahydrofolate reductase

Transcription units:
- metF, from promoter metFp (sigma70), start -70 from metF, sequence tttcctcaccatcattggtcatttttcggttgacgcccttcggcttttccttcatctttaCatctggacgtctaaacggat; repressed by MetJ-SAM. Unrated evidence, PMID 6086586.
